EC 4.2.3.27: isoprene synthase

Reaction catalysed:
- dimethylallyl diphosphate = isoprene + diphosphate
Other names: ISPC; ISPS
Comments:
- Located in the chloroplast of isoprene-emitting plants, such as poplar and aspen, and may be activitated by light-dependent changes in chloroplast pH and Mg(2+) concentration.
Class: Lyases (EC 4.-.-.-) > Carbon-oxygen lyases (EC 4.2.-.-) > Acting on phosphates (EC 4.2.3.-)
Rhea reactions: dimethylallyl diphosphate = isoprene + diphosphate (RHEA:13369)
Cofactors recorded on its proteins: Mg(2+) (4), Mn(2+) (3)
Pathways recorded on its proteins:
- Terpene metabolism (1)
- Secondary metabolite biosynthesis; terpenoid biosynthesis (1)

Swiss-Prot proteins (4 in 4 organisms):
- Populus alba (White poplar): ISPS (Q50L36)
- Populus canescens (Grey poplar) (Populus tremula x Populus alba): ISPS (Q9AR86)
- Populus tremuloides (Quaking aspen): ISPS (Q7XAS7)
- Pueraria montana var. lobata (Kudzu vine) (Pueraria lobata): ISPS (Q6EJ97)
